Reaction: L-aspartate (MNXM1364497) = NH4(+) (MNXM729302) + fumarate (MNXM737340)
Mass and charge balanced.

The same reaction in each source database:
- BiGG: Fumarate + Ammonium = L-Aspartate
- KEGG: L-Aspartate <=> Fumarate + Ammonia
- MetaCyc: L-aspartate <=> ammonium + fumarate
- Rhea: L-aspartate = fumarate + NH4(+)
- SABIO-RK: L-Aspartate = NH3 + Fumarate
- ModelSEED: L-Aspartate = NH3 + Fumarate
- VMH: L-aspartate => Ammonium + Fumarate

Names: L-aspartase; L-aspartate ammonia-lyase (fumarate-forming); L-Aspartate ammonia-lyase; L-aspartate ammonia-lyase; R00490; aspartase; aspartate ammonia-lyase; fumaric aminase; ASPT; glutamin-(asparagin-)ase
EC numbers: 3.5.1.38 (glutamin-(asparagin-)ase); 4.3.1.1 (aspartate ammonia-lyase)
Source identifiers: BiGG ASPT, KEGG R00490, MetaCyc ASPARTASE-RXN, Rhea 16601, SABIO-RK 922, ModelSEED rxn00347, ModelSEED rxn29994, VMH ASPT, VMH HMR_3831
MetaNetX MNXR96099
